Organism: Vibrio vulnificus (strain YJ016)

Member: Phosphomethylpyrimidine synthase, gene thiC (VV3207), UniProt Q7MGM3, EC 4.1.99.17
  5-amino-1-(5-phospho-beta-D-ribosyl)imidazole + S-adenosyl-L-methionine = 4-amino-2-methyl-5-(phosphooxymethyl)pyrimidine + CO + 5'-deoxyadenosine + formate + L-methionine + 3 H(+) [RHEA:24840]
  Cofactors: [4Fe-4S] cluster
  Function: Catalyzes the synthesis of the hydroxymethylpyrimidine phosphate (HMP-P) moiety of thiamine from aminoimidazole ribotide (AIR) in a radical S-adenosyl-L-methionine (SAM)-dependent reaction.
  Evidence for the pathway: by sequence model
Member: Thiazole synthase, gene thiG (VV3203), UniProt Q7MGM7, EC 2.8.1.10
  [ThiS sulfur-carrier protein]-C-terminal-Gly-aminoethanethioate + 2-iminoacetate + 1-deoxy-D-xylulose 5-phosphate = [ThiS sulfur-carrier protein]-C-terminal Gly-Gly + 2-[(2R,5Z)-2-carboxy-4-methylthiazol-5(2H)-ylidene]ethyl phosphate + 2 H2O + H(+) [RHEA:26297]
  Location: Cytoplasm
  Evidence for the pathway: by sequence model
Member: tRNA sulfurtransferase, gene thiI (VV0873), UniProt Q7MN44, EC 2.8.1.4
  [ThiI sulfur-carrier protein]-S-sulfanyl-L-cysteine + a uridine in tRNA + 2 reduced [2Fe-2S]-[ferredoxin] + ATP + H(+) = [ThiI sulfur-carrier protein]-L-cysteine + a 4-thiouridine in tRNA + 2 oxidized [2Fe-2S]-[ferredoxin] + AMP + diphosphate [RHEA:24176]
  [ThiS sulfur-carrier protein]-C-terminal Gly-Gly-AMP + S-sulfanyl-L-cysteinyl-[cysteine desulfurase] + AH2 = [ThiS sulfur-carrier protein]-C-terminal-Gly-aminoethanethioate + L-cysteinyl-[cysteine desulfurase] + A + AMP + 2 H(+) [RHEA:43340]
  Location: Cytoplasm
  Function: Catalyzes the ATP-dependent transfer of a sulfur to tRNA to produce 4-thiouridine in position 8 of tRNAs, which functions as a near-UV photosensor. Also catalyzes the transfer of sulfur to the sulfur carrier protein ThiS, forming ThiS-thiocarboxylate. This is a step in the synthesis of thiazole, in the thiamine biosynthesis pathway. The sulfur is donated as persulfide by IscS.
  Evidence for the pathway: by sequence model

Pathway: thiamine diphosphate biosynthesis (cofactor biosynthesis) in Vibrio vulnificus (strain YJ016).
